Gnb5
Organism: Mus musculus
Protein name: Guanine nucleotide-binding protein subunit beta-5

Receptors in cell-cell communication lists:
- Kcnj6 (G protein-activated inward rectifier potassium channel 2): listed by CellTalkDB; PMID 27074662